Curated chemical-gene interactions, Comparative Toxicogenomics Database (part 2 of 2)
Organism: Mus musculus

- the compound inhibits the reaction [Lipopolysaccharides results in increased expression of IL1B protein] (PMID 24491678)
- the compound inhibits the reaction [Streptozocin results in increased expression of IL1B protein] (PMID 28259689)
- the compound analog inhibits the reaction [lipopolysaccharide, Escherichia coli O111 B4 results in increased expression of IL6 protein] (PMID 25447760)
- [the compound co-treated with daidzein] inhibits the reaction [Tetradecanoylphorbol Acetate results in increased expression of IL6 protein] (PMID 22981962)
- the compound inhibits the reaction [Doxorubicin results in increased expression of IL6 protein] (PMID 30734460)
- the compound inhibits the reaction [lipopolysaccharide, E. coli O26-B6 results in increased expression of IL6 protein] (PMID 11123379)
- the compound promotes the reaction [Isoproterenol results in increased secretion of IL6 protein] (PMID 17141199)
- the compound inhibits the reaction [INS1 protein affects the localization of SLC2A4 protein] (PMID 18591783)
- the compound inhibits the reaction [INS1 protein results in increased uptake of Deoxyglucose] (PMID 18591783)
- the compound inhibits the reaction [Raffinose promotes the reaction [INS1 protein results in increased uptake of Deoxyglucose]] (PMID 29458019)
- [the compound co-treated with mono-(2-ethylhexyl)phthalate] results in decreased expression of INSL3 mRNA (PMID 27181934)
- the compound inhibits the reaction [Estradiol results in increased expression of JUN mRNA] (PMID 11473722)
- the compound inhibits the reaction [Cuprizone results in increased expression of LAMP1 mRNA] (PMID 30468814)
- [Cholesterol, LDL metabolite co-treated with the compound] results in increased expression of LIPC mRNA (PMID 38115108)
- [the compound co-treated with mono-(2-ethylhexyl)phthalate] results in increased expression of LIPE mRNA (PMID 27181934)
- the compound analog inhibits the reaction [lipopolysaccharide, Escherichia coli O111 B4 results in increased phosphorylation of MAPK1 protein] (PMID 25447760)
- the compound inhibits the reaction [Doxorubicin results in increased phosphorylation of MAPK1 protein] (PMID 30734460)
- the compound analog inhibits the reaction [lipopolysaccharide, Escherichia coli O111 B4 results in increased phosphorylation of MAPK3 protein] (PMID 25447760)
- the compound inhibits the reaction [Doxorubicin results in increased phosphorylation of MAPK3 protein] (PMID 30734460)
- the compound inhibits the reaction [Cuprizone results in decreased expression of MBP mRNA] (PMID 30468814)
- the compound inhibits the reaction [Cuprizone results in decreased expression of MBP protein] (PMID 30468814)
- [mono-(2-ethylhexyl)phthalate co-treated with the compound] results in increased expression of MCAM mRNA (PMID 34942354)
- the compound inhibits the reaction [Cuprizone results in decreased expression of MOG mRNA] (PMID 30468814)
- the compound inhibits the reaction [zinc chloride results in increased expression of MT1 mRNA] (PMID 11551972)
- [the compound co-treated with Arsenic Trioxide] results in decreased expression of MYC protein (PMID 21078540)
- the compound inhibits the reaction [Doxorubicin results in decreased expression of NFE2L2 protein] (PMID 30734460)
- the compound analog inhibits the reaction [lipopolysaccharide, Escherichia coli O111 B4 affects the localization of NFKBIA protein] (PMID 25447760)
- the compound analog inhibits the reaction [lipopolysaccharide, Escherichia coli O111 B4 results in increased degradation of NFKBIA protein] (PMID 25447760)
- the compound inhibits the reaction [Cadmium Chloride results in increased phosphorylation of NFKBIA protein] (PMID 15240131)
- the compound inhibits the reaction [Platelet Activating Factor results in increased degradation of NFKBIA protein] (PMID 10921504)
- Fulvestrant inhibits the reaction [the compound results in decreased expression of NKX3-1 mRNA] (PMID 21810550)
- the compound analog inhibits the reaction [lipopolysaccharide, Escherichia coli O111 B4 results in increased expression of NOS2 protein] (PMID 25447760)
- the compound inhibits the reaction [Lipopolysaccharides results in increased expression of NOS2 mRNA] (PMID 11308324, 18274639, 24491678)
- the compound inhibits the reaction [Lipopolysaccharides results in increased expression of NOS2 protein] (PMID 11308324, 15832817, 18274639)
- the compound inhibits the reaction [[Paraquat co-treated with Maneb] results in increased expression of NOS2 mRNA] (PMID 20455021)
- the compound inhibits the reaction [[TNF protein results in increased expression of NOS2 protein] which results in decreased expression of RETN mRNA] (PMID 18369347)
- the compound inhibits the reaction [Doxorubicin results in decreased expression of NQO1 protein] (PMID 30734460)
- [the compound co-treated with mono-(2-ethylhexyl)phthalate] affects the expression of NR2F2 mRNA (PMID 27181934)
- [the compound co-treated with mono-(2-ethylhexyl)phthalate] results in increased expression of NR5A1 mRNA (PMID 27181934)
- [the compound co-treated with Arsenic Trioxide] results in increased cleavage of PARP1 protein (PMID 21078540)
- Fulvestrant inhibits the reaction [the compound results in decreased expression of PITX1 mRNA] (PMID 21810550)
- Fulvestrant inhibits the reaction [the compound results in increased expression of PITX1 mRNA] (PMID 22553218)
- the compound results in increased expression of and results in increased localization of PITX1 protein (PMID 21810550)
- [the compound co-treated with mono-(2-ethylhexyl)phthalate] affects the expression of PTGDS mRNA (PMID 34942354)
- [mono-(2-ethylhexyl)phthalate co-treated with the compound] affects the expression of PTGES mRNA (PMID 34942354)
- [mono-(2-ethylhexyl)phthalate co-treated with the compound] results in decreased expression of PTGS1 mRNA (PMID 34942354)
- [mono-(2-ethylhexyl)phthalate co-treated with the compound] results in decreased expression of PTGS1 protein (PMID 34942354)
- the compound analog inhibits the reaction [lipopolysaccharide, Escherichia coli O111 B4 results in increased expression of PTGS2 protein] (PMID 25447760)
- [the compound co-treated with Arsenic Trioxide] results in decreased expression of PTGS2 protein (PMID 21078540)
- the compound inhibits the reaction [Calcium, Dietary affects the expression of PTGS2 protein] (PMID 17182828)
- the compound inhibits the reaction [Lipopolysaccharides results in increased expression of PTGS2 mRNA] (PMID 21341175)
- the compound inhibits the reaction [Lipopolysaccharides results in increased expression of PTGS2 protein] (PMID 21341175, 24491678)
- the compound inhibits the reaction [Tetrachlorodibenzodioxin results in increased expression of PTGS2 mRNA] (PMID 19063610)
- the compound inhibits the reaction [TNF protein results in increased expression of PTGS2 mRNA] (PMID 9576062, 9580637)
- [mono-(2-ethylhexyl)phthalate co-treated with the compound] results in increased expression of PTGS2 protein (PMID 34942354)
- [the compound co-treated with Arsenic Trioxide] results in decreased expression of RELA protein (PMID 21078540)
- the compound inhibits the reaction [Lipopolysaccharides affects the localization of and results in increased activity of RELA protein] (PMID 18274639)
- [the compound co-treated with Ethanol] results in increased expression of RUNX2 mRNA (PMID 24872432)
- [the compound co-treated with Ethanol] results in increased expression of RUNX2 protein (PMID 24872432)
- [the compound co-treated with mono-(2-ethylhexyl)phthalate] results in increased expression of SCARB1 mRNA (PMID 27181934)
- Fulvestrant inhibits the reaction [the compound results in decreased expression of SIX1 mRNA] (PMID 21810550)
- Fulvestrant inhibits the reaction [the compound results in increased expression of SLPI mRNA] (PMID 22553218)
- Fulvestrant inhibits the reaction [the compound results in increased expression of SOD2 protein] (PMID 23526725)
- SOD2 protein affects the susceptibility to the compound (PMID 23526725)
- [the compound co-treated with mono-(2-ethylhexyl)phthalate] affects the expression of SREBF1 mRNA (PMID 27181934)
- the compound promotes the reaction [mono-(2-ethylhexyl)phthalate results in increased expression of STAR mRNA] (PMID 27181934)
- the compound inhibits the reaction [Lipopolysaccharides affects the localization of and results in increased activity of STAT1 protein alternative form] (PMID 18274639)
- [mono-(2-ethylhexyl)phthalate co-treated with the compound] results in increased expression of STRA8 mRNA (PMID 34942354)
- the compound inhibits the reaction [[Paraquat co-treated with Maneb] results in increased expression of TH protein] (PMID 20455021)
- the compound affects the reaction [Lipopolysaccharides results in increased expression of TNF] (PMID 18720166)
- the compound analog inhibits the reaction [lipopolysaccharide, Escherichia coli O111 B4 results in increased expression of TNF protein] (PMID 25447760)
- [the compound co-treated with daidzein] inhibits the reaction [Tetradecanoylphorbol Acetate results in increased expression of TNF protein] (PMID 22981962)
- the compound inhibits the reaction [Doxorubicin results in increased expression of TNF protein] (PMID 30734460)
- the compound inhibits the reaction [Estradiol results in increased expression of TNF mRNA] (PMID 11473722)
- the compound inhibits the reaction [lipopolysaccharide, E. coli O26-B6 results in increased expression of TNF protein] (PMID 11123379)
- the compound inhibits the reaction [Lipopolysaccharides results in increased expression of TNF mRNA] (PMID 24491678)
- the compound inhibits the reaction [Lipopolysaccharides results in increased expression of TNF protein] (PMID 24491678)
- the compound inhibits the reaction [Lipopolysaccharides results in increased secretion of TNF protein] (PMID 16934226)
- the compound inhibits the reaction [Streptozocin results in increased expression of TNF protein] (PMID 28259689)
- the compound promotes the reaction [Ethanol results in increased expression of TNFSF11 mRNA] (PMID 24872432)
- the compound promotes the reaction [Ethanol results in increased expression of TNFSF11 protein] (PMID 24872432)
- [the compound co-treated with mono-(2-ethylhexyl)phthalate] results in increased expression of TSPO mRNA (PMID 27181934)
- the compound inhibits the reaction [Acetaminophen results in decreased expression of UGT1A1 mRNA] (PMID 23333575)
- the compound inhibits the reaction [Acetaminophen results in decreased expression of UGT1A10 mRNA] (PMID 23333575)
- the compound inhibits the reaction [Acetaminophen results in decreased expression of UGT1A6A mRNA] (PMID 23333575)
- the compound inhibits the reaction [Acetaminophen results in decreased expression of UGT2B1 mRNA] (PMID 23333575)
- [the compound co-treated with Arsenic Trioxide] results in decreased expression of VEGFA protein (PMID 21078540)
- the compound inhibits the reaction [Tetrachlorodibenzodioxin results in increased expression of VEGFA mRNA] (PMID 19063610)

Effects on cell and tissue processes:
- the compound results in decreased antral ovarian follicle growth, in Ovarian Follicle (PMID 26792615)
- Dexamethasone promotes the reaction [the compound results in increased apoptotic process], in Testis, Leydig Cells, Cell Line (PMID 10572627)
- Dexamethasone promotes the reaction [the compound results in increased apoptotic process], in Testis, Sertoli Cells, Cell Line (PMID 10572627)
- Dexamethasone promotes the reaction [the compound results in increased apoptotic process], in Testis, Spermatogonia, Cell Line (PMID 10572627)
- the compound results in increased apoptotic process, in Testis, Leydig Cells, Cell Line (PMID 10572627)
- the compound results in increased apoptotic process, in Testis, Sertoli Cells, Cell Line (PMID 10572627)
- the compound results in increased apoptotic process, in Testis, Spermatogonia, Cell Line (PMID 10572627)
- the compound affects blastocyst development, in Embryonic Structures (PMID 22553218)
- the compound inhibits the reaction [Cuprizone results in increased cell death], in Hippocampus, Oligodendroglia (PMID 30468814)
- Fulvestrant inhibits the reaction [the compound inhibits the reaction [Hydrogen Peroxide affects cell death in response to hydrogen peroxide]], in Myoblasts, Cell Line (PMID 23526725)
- the compound inhibits the reaction [Hydrogen Peroxide affects cell death in response to hydrogen peroxide], in Myoblasts, Cell Line (PMID 23526725)
- SOD2 protein affects the reaction [the compound inhibits the reaction [Hydrogen Peroxide affects cell death in response to hydrogen peroxide]], in Myoblasts, Cell Line (PMID 23526725)
- [the compound affects the susceptibility to Dexamethasone] affects the reaction [Estradiol results in increased cell population proliferation], in Uterus (PMID 29624291)
- the compound results in decreased cell population proliferation, in Macrophages, Cell Line, Tumor (PMID 25447760)
- the compound results in decreased cell population proliferation, in Cell Line, Tumor (PMID 25756279)
- [the compound results in decreased cell population proliferation] inhibits the reaction [lipopolysaccharide, Escherichia coli O111 B4 results in increased nitric oxide biosynthetic process], in Macrophages, Cell Line, Tumor (PMID 25447760)
- [the compound results in decreased cell population proliferation] inhibits the reaction [lipopolysaccharide, Escherichia coli O111 B4 results in increased prostaglandin biosynthetic process], in Macrophages, Cell Line, Tumor (PMID 25447760)
- the compound results in increased cell population proliferation, in Mammary Glands, Animal (PMID 25462787)
- the compound results in decreased cellular metabolic process, in Spermatogonia, Cell Line, Transformed (PMID 34942354)
- [mono-(2-ethylhexyl)phthalate co-treated with the compound] results in decreased cellular metabolic process, in Spermatogonia, Cell Line, Transformed (PMID 34942354)
- the compound results in increased cellular senescence, in Pituitary Gland (PMID 31593742)
- [the compound results in increased cellular senescence] which results in increased expression of GLB1 protein, in Pituitary Gland (PMID 31593742)
- the compound inhibits the reaction [[Dietary Fats results in increased cholesterol biosynthetic process] which results in increased abundance of Cholesterol], in Serum (PMID 31747621)
- the compound inhibits the reaction [[Estradiol co-treated with Progesterone co-treated with Corn Oil] results in increased decidualization], in Uterus (PMID 32186404)
- the compound results in decreased embryo implantation, in Uterus (PMID 32186404)
- the compound affects embryonic cleavage, in Embryonic Structures (PMID 22553218)
- the compound inhibits the reaction [INS protein results in increased establishment of protein localization to plasma membrane], in 3T3-L1 Cells (PMID 30591588)
- the compound inhibits the reaction [[INS protein results in increased establishment of protein localization to plasma membrane] which affects the localization of SLC2A4 protein], in 3T3-L1 Cells (PMID 30591588)
- [the compound co-treated with Dietary Fats] results in increased estradiol secretion, in Serum (PMID 31747621)
- the compound results in decreased estrogen biosynthetic process, in Ovarian Follicle (PMID 26792615)
- [the compound co-treated with Dietary Fats] affects estrous cycle phase (PMID 31747621)
- [[the compound co-treated with Dietary Fats] affects estrous cycle phase] which results in increased estrus (PMID 31747621)
- 2-chloro-5-nitrobenzanilide inhibits the reaction [the compound promotes the reaction [[1-Methyl-3-isobutylxanthine co-treated with Dexamethasone co-treated with INS protein] results in increased fat cell differentiation]], in 3T3-L1 Cells (PMID 30920877)
- 2-chloro-5-nitrobenzanilide inhibits the reaction [[the compound promotes the reaction [[1-Methyl-3-isobutylxanthine co-treated with Dexamethasone co-treated with INS protein] results in increased fat cell differentiation]] which results in increased expression of FABP4 mRNA], in 3T3-L1 Cells (PMID 30920877)
- 2-chloro-5-nitrobenzanilide inhibits the reaction [[the compound promotes the reaction [[1-Methyl-3-isobutylxanthine co-treated with Dexamethasone co-treated with INS protein] results in increased fat cell differentiation]] which results in increased expression of PCK1 mRNA], in 3T3-L1 Cells (PMID 30920877)
- 2-chloro-5-nitrobenzanilide inhibits the reaction [[the compound promotes the reaction [[1-Methyl-3-isobutylxanthine co-treated with Dexamethasone co-treated with INS protein] results in increased fat cell differentiation]] which results in increased expression of PLAAT3 mRNA], in 3T3-L1 Cells (PMID 30920877)
- the compound promotes the reaction [[1-Methyl-3-isobutylxanthine co-treated with Dexamethasone co-treated with INS protein] results in increased fat cell differentiation], in 3T3-L1 Cells (PMID 30920877)
- [the compound promotes the reaction [[1-Methyl-3-isobutylxanthine co-treated with Dexamethasone co-treated with INS protein] results in increased fat cell differentiation]] which results in increased expression of FABP4 mRNA, in 3T3-L1 Cells (PMID 30920877)
- [the compound promotes the reaction [[1-Methyl-3-isobutylxanthine co-treated with Dexamethasone co-treated with INS protein] results in increased fat cell differentiation]] which results in increased expression of PCK1 mRNA, in 3T3-L1 Cells (PMID 30920877)
- [the compound promotes the reaction [[1-Methyl-3-isobutylxanthine co-treated with Dexamethasone co-treated with INS protein] results in increased fat cell differentiation]] which results in increased expression of PLAAT3 mRNA, in 3T3-L1 Cells (PMID 30920877)
- PPARG protein affects the reaction [[the compound promotes the reaction [[1-Methyl-3-isobutylxanthine co-treated with Dexamethasone co-treated with INS protein] results in increased fat cell differentiation]] which results in increased expression of FABP4 mRNA], in 3T3-L1 Cells (PMID 30920877)
- PPARG protein affects the reaction [[the compound promotes the reaction [[1-Methyl-3-isobutylxanthine co-treated with Dexamethasone co-treated with INS protein] results in increased fat cell differentiation]] which results in increased expression of PCK1 mRNA], in 3T3-L1 Cells (PMID 30920877)
- PPARG protein affects the reaction [[the compound promotes the reaction [[1-Methyl-3-isobutylxanthine co-treated with Dexamethasone co-treated with INS protein] results in increased fat cell differentiation]] which results in increased expression of PLAAT3 mRNA], in 3T3-L1 Cells (PMID 30920877)
- [Cadmium affects flavonoid metabolic process] which results in decreased abundance of the compound, in Liver (PMID 39842396)
- [imidacloprid affects flavonoid metabolic process] which results in decreased abundance of the compound, in Liver (PMID 39842396)
- [[imidacloprid co-treated with Cadmium] affects flavonoid metabolic process] which results in decreased abundance of the compound, in Liver (PMID 39842396)
- [lipopolysaccharide, Escherichia coli O111 B4 affects flavonoid metabolic process] which results in increased abundance of the compound, in Colon (PMID 38729284)
- the compound inhibits the reaction [Streptozocin results in decreased glutathione biosynthetic process], in Cerebral Cortex (PMID 28259689)
- the compound inhibits the reaction [Streptozocin results in decreased glutathione biosynthetic process], in Hippocampus (PMID 28259689)
- the compound results in increased glutathione biosynthetic process, in Lung (PMID 23295412)
- the compound affects glutathione metabolic process, in Liver (PMID 24967385)
- [the compound affects glutathione metabolic process] which results in decreased abundance of Glutathione, in Liver (PMID 24967385)
- the compound results in increased hydrogen peroxide biosynthetic process, in Bone Marrow, Cells, Cultured (PMID 24872432)
- the compound affects immune response, in Oviducts, Mucous Membrane (PMID 22553218)
- the compound affects inflammatory response, in Spleen, Lymphocyte Subsets (PMID 29982808)
- the compound inhibits the reaction [Acetaminophen affects lactate metabolic process], in Blood (PMID 23333575)
- the compound inhibits the reaction [Acetaminophen affects L-alanine catabolic process], in Serum (PMID 23333575)
- the compound inhibits the reaction [Doxorubicin results in increased lipid catabolic process], in Heart (PMID 30734460)
- the compound inhibits the reaction [Streptozocin results in increased lipid catabolic process], in Cerebral Cortex (PMID 28259689)
- the compound inhibits the reaction [Streptozocin results in increased lipid catabolic process], in Hippocampus (PMID 28259689)
- the compound promotes the reaction [[1-Methyl-3-isobutylxanthine co-treated with Dexamethasone co-treated with INS protein] results in increased lipid droplet formation], in 3T3-L1 Cells (PMID 30920877)
- the compound results in increased lipid oxidation, in Liver (PMID 24967385)
- [the compound results in increased lipid oxidation] which results in increased abundance of Malondialdehyde, in Liver (PMID 24967385)
- the compound affects maternal process involved in female pregnancy, in Oviducts, Mucous Membrane (PMID 22553218)
- [the compound results in increased negative regulation of mitotic cell cycle] which results in decreased mitotic M phase, in Pituitary Gland (PMID 31593742)
- the compound inhibits the reaction [Cuprizone results in decreased myelination], in CA1 Region, Hippocampal (PMID 30468814)
- ESR2 protein affects the reaction [the compound affects negative regulation of cell population proliferation], in Myoblasts, Cells, Cultured (PMID 23526725)
- Fulvestrant inhibits the reaction [the compound affects negative regulation of cell population proliferation], in Myoblasts, Cell Line (PMID 23526725)
- the compound affects negative regulation of cell population proliferation, in Myoblasts, Cell Line (PMID 23526725)
- SOD2 protein affects the reaction [the compound affects negative regulation of cell population proliferation], in Myoblasts, Cell Line (PMID 23526725)
- the compound results in increased negative regulation of mitotic cell cycle, in Pituitary Gland (PMID 31593742)
- the compound analog inhibits the reaction [lipopolysaccharide, Escherichia coli O111 B4 results in increased nitric oxide biosynthetic process], in Macrophages, Cell Line, Tumor (PMID 25447760)
- the compound results in increased ossification, in Bone and Bones, Tibia (PMID 24872432)
- the compound inhibits the reaction [Ethanol results in decreased osteoblast differentiation], in Bone and Bones, Cells, Cultured (PMID 24872432)
- the compound promotes the reaction [Dietary Fats results in increased ovarian follicle atresia], in Ovarian Follicle (PMID 31747621)
- [the compound co-treated with Dietary Fats] affects ovarian follicle development, in Ovarian Follicle, Corpus Luteum (PMID 31747621)
- the compound results in increased positive regulation of apoptotic process, in Cell Line, Tumor (PMID 25756279)
- the compound inhibits the reaction [Acetaminophen affects positive regulation of cellular response to oxidative stress] (PMID 23333575)
- the compound inhibits the reaction [Antigens, Dermatophagoides results in increased positive regulation of eosinophil chemotaxis], in Lung (PMID 32798538)
- the compound inhibits the reaction [Antigens, Dermatophagoides results in increased positive regulation of eosinophil extravasation], in Lung (PMID 32798538)
- the compound results in decreased positive regulation of glutathione peroxidase activity, in Liver (PMID 24967385)
- the compound affects positive regulation of immunoglobulin production, in Oviducts, Mucous Membrane (PMID 22553218)
- the compound inhibits the reaction [Lipopolysaccharides results in increased positive regulation of NF-kappaB transcription factor activity], in RAW 264.7 Cells (PMID 15832817)
- the compound inhibits the reaction [Lipopolysaccharides results in increased positive regulation of nitric oxide biosynthetic process], in RAW 264.7 Cells (PMID 15832817)
- the compound inhibits the reaction [[Lipopolysaccharides results in increased positive regulation of nitric oxide biosynthetic process] which results in increased abundance of Nitrogen Oxides], in RAW 264.7 Cells (PMID 15832817)
- the compound inhibits the reaction [Estradiol results in increased positive regulation of organ growth], in Uterus (PMID 32186404)
- the compound inhibits the reaction [[5-chloro-2-methyl-4-isothiazolin-3-one co-treated with 2-methyl-4-isothiazolin-3-one] results in increased positive regulation of peptidyl-tyrosine phosphorylation], in Langerhans Cells, Cells, Cultured (PMID 10025724)
- the compound inhibits the reaction [Picryl Chloride results in increased positive regulation of peptidyl-tyrosine phosphorylation], in Langerhans Cells, Cells, Cultured (PMID 10025724)
- the compound inhibits the reaction [Antigens, Dermatophagoides results in increased positive regulation of response to drug], in Bronchi (PMID 32798538)
- the compound inhibits the reaction [[Antigens, Dermatophagoides results in increased positive regulation of response to drug] which results in increased susceptibility to Methacholine Chloride], in Bronchi (PMID 32798538)
- the compound results in decreased positive regulation of superoxide dismutase activity, in Liver (PMID 24967385)
- the compound inhibits the reaction [Antigens, Dermatophagoides results in increased positive regulation of type 2 immune response], in Serum (PMID 32798538)
- the compound results in increased progesterone biosynthetic process, in Ovarian Follicle (PMID 26792615)
- the compound analog inhibits the reaction [lipopolysaccharide, Escherichia coli O111 B4 results in increased prostaglandin biosynthetic process], in Macrophages, Cell Line, Tumor (PMID 25447760)
- the compound inhibits the reaction [Lipopolysaccharides results in increased prostaglandin biosynthetic process], in Macrophages, Cell Line (PMID 21341175)
- the compound affects prostaglandin metabolic process, in Spermatogonia, Cell Line, Transformed (PMID 34942354)
- [the compound affects prostaglandin metabolic process] which affects the abundance of Dinoprostone, in Spermatogonia, Cell Line, Transformed (PMID 34942354)
- [the compound affects prostaglandin metabolic process] which results in increased abundance of Dinoprost, in Spermatogonia, Cell Line, Transformed (PMID 34942354)
- [the compound co-treated with mono-(2-ethylhexyl)phthalate] affects prostaglandin metabolic process, in Spermatogonia, Cell Line, Transformed (PMID 34942354)
- [[the compound co-treated with mono-(2-ethylhexyl)phthalate] affects prostaglandin metabolic process] which results in increased abundance of Dinoprostone, in Spermatogonia, Cell Line, Transformed (PMID 34942354)
- [mono-(2-ethylhexyl)phthalate co-treated with the compound] affects prostaglandin metabolic process, in Spermatogonia, Cell Line, Transformed (PMID 34942354)
- [[mono-(2-ethylhexyl)phthalate co-treated with the compound] affects prostaglandin metabolic process] which results in increased abundance of Dinoprost, in Spermatogonia, Cell Line, Transformed (PMID 34942354)
- the compound affects prostaglandin secretion, in Spermatogonia, Cell Line, Transformed (PMID 34942354)
- [the compound affects prostaglandin secretion] which affects the secretion of Dinoprostone, in Spermatogonia, Cell Line, Transformed (PMID 34942354)
- [the compound affects prostaglandin secretion] which results in increased secretion of Dinoprost, in Spermatogonia, Cell Line, Transformed (PMID 34942354)
- [the compound affects prostaglandin secretion] which results in increased secretion of Prostaglandin D2, in Spermatogonia, Cell Line, Transformed (PMID 34942354)
- [mono-(2-ethylhexyl)phthalate co-treated with the compound] affects prostaglandin secretion, in Spermatogonia, Cell Line, Transformed (PMID 34942354)
- [[mono-(2-ethylhexyl)phthalate co-treated with the compound] affects prostaglandin secretion] which results in increased secretion of Dinoprost, in Spermatogonia, Cell Line, Transformed (PMID 34942354)
- [[mono-(2-ethylhexyl)phthalate co-treated with the compound] affects prostaglandin secretion] which results in increased secretion of Prostaglandin D2, in Spermatogonia, Cell Line, Transformed (PMID 34942354)
- the compound inhibits the reaction [Doxorubicin results in increased protein modification process], in Heart (PMID 30734460)
- the compound inhibits the reaction [Doxorubicin results in increased reactive oxygen species biosynthetic process], in Heart (PMID 30734460)
- the compound inhibits the reaction [Lipopolysaccharides results in increased reactive oxygen species metabolic process], in Microglia, Cell Line (PMID 24491678)
- the compound inhibits the reaction [Acetaminophen affects response to oxidative stress] (PMID 23333575)
- the compound results in decreased response to paracetamol, in Blood (PMID 23333575)
- the compound results in decreased spermatogenesis, in Testis (PMID 28938591)
- the compound results in increased testosterone biosynthetic process, in Ovarian Follicle (PMID 26792615)
- the compound results in decreased uterine gland development, in Uterus (PMID 32186404)
- the compound results in increased xenobiotic glucuronidation, in Blood (PMID 23333575)
- the compound results in increased xenobiotic glucuronidation, in Liver (PMID 23333575)

Compound: Genistein (MeSH D019833)
